# JNK signaling pathway
Organism: Homo sapiens
Source: CPAD, pathway

Members (20):
1. BEX2, FMR1, IL18, IL1B, IL33, IL4, IRF4, MYH9, NELL1, NOB1, NOTCH1, PTPRK, RHOA, SIAH1, SPAG9, STC1, TGFB1, TNFSF10, VAV3, ZNF331